Organism: Streptococcus pneumoniae (strain JJA)

Sub-pathway: D-tagatose 6-phosphate from D-galactose 6-phosphate
Step 1 of 1: Galactose-6-phosphate isomerase subunit LacA, gene lacA (SPJ_1109), UniProt C1CEF4, EC 5.3.1.26
  aldehydo-D-galactose 6-phosphate = keto-D-tagatose 6-phosphate [RHEA:13033]
  Evidence for the pathway: by sequence model
Step 1 of 1: Galactose-6-phosphate isomerase subunit LacB, gene lacB (SPJ_1108), UniProt C1CEF3, EC 5.3.1.26
  aldehydo-D-galactose 6-phosphate = keto-D-tagatose 6-phosphate [RHEA:13033]
  Evidence for the pathway: by sequence model

Pathway: D-galactose 6-phosphate degradation (carbohydrate metabolism) in Streptococcus pneumoniae (strain JJA).
